Source: MetaCyc pathway diagram

Processes:
1. delphinidin-3-O-β-D-glucoside + UDP-α-D-glucose => delphinidin 3,5-di-O-β-D-glucoside + UDP
   catalysed by: UDP-D-glucose:delphinidin-3-O-β-D-glucoside 5-O-glucosyltransferase [multifunctional] (inhibited by p-chloromercuribenzoate); anthocyanidin 5-O-glucosyltransferase
2. delphinidin 3,5-di-O-β-D-glucoside + UDP-α-D-glucose => H+ + UDP + delphinidin 3,3',5-tri-O-β-D-glucoside
   catalysed by: anthocyanin 3'-glucosyltransferase (needs or is activated by Co2+, Al3+) (inhibited by UDP)
3. trans-caffeoyl-CoA + delphinidin 3,3',5-tri-O-β-D-glucoside => delphinidin 3-O-glucosyl-5-O-(caffeoylglucoside-3'-O-glucoside) + coenzyme A
   catalysed by: anthocyanin 5-(6'''-hydroxycinnamoyltransferase) (needs or is activated by Mn2+, Zn2+) (inhibited by p-chloromercuribenzoate)
4. delphinidin 3,5-di-O-β-D-glucoside + trans-caffeoyl-CoA => coenzyme A + delphinidin 3-O-glucosyl-5-O-caffeoylglucoside
   catalysed by: anthocyanin 5-(6'''-hydroxycinnamoyltransferase) (needs or is activated by Mn2+, Zn2+) (inhibited by p-chloromercuribenzoate)
5. delphinidin 3-O-glucosyl-5-O-caffeoylglucoside + UDP-α-D-glucose => H+ + delphinidin 3-O-glucosyl-5-O-(caffeoylglucoside-3'-O-glucoside) + UDP
   catalysed by: anthocyanin 3'-glucosyltransferase (needs or is activated by Co2+, Al3+) (inhibited by UDP)
6. trans-caffeoyl-CoA + delphinidin 3-O-glucosyl-5-O-(caffeoylglucoside-3'-O-glucoside) => gentiodelphin + coenzyme A
   catalysed by: anthocyanin 5-(6'''-hydroxycinnamoyltransferase)
7. malonyl-CoA + delphinidin-3-O-β-D-glucoside => delphinidin 3-O-(6''-O-malonyl)-β-glucoside + coenzyme A
   catalysed by: anthocyanidin 3-O-glucoside-3",6"-O-dimalonyltransferase; anthocyanin 3-O-β-glucoside-6''-O-malonyltransferase; anthocyanidin 3-O-glucoside 6"-O-malonyltransferase
8. UDP-α-D-glucose + delphinidin 3-O-(6''-O-malonyl)-β-glucoside => UDP + delphinidin-3-O-(6''-O-malonyl)-β-glucoside-3'-O-β-glucoside
   catalysed by: delphinidin 3',5'-O-glucosyltransferase
9. UDP-α-D-glucose + delphinidin-3-O-(6''-O-malonyl)-β-glucoside-3'-O-β-glucoside => UDP + ternatin C5 + 2 H+
   catalysed by: delphinidin 3',5'-O-glucosyltransferase
10. delphinidin-3-O-β-D-glucoside + UDP-α-D-glucose => delphinidin 3-O-sophoroside + UDP
   catalysed by: anthocyanidin 3-O-glucoside 2''-O-glucosyltransferase

This is the pathway superpathway of anthocyanin biosynthesis (from delphinidin 3-O-glucoside)

Identifier: PWY-5310
